4-methoxybenzoate + NADPH + ATP + H(+) = 4-methoxybenzaldehyde + AMP + diphosphate + NADP(+)
Rhea reaction RHEA:68900

Participants:
- 4-methoxybenzoate: CHEBI:16639; formula C8H7O3, charge -1; SMILES COc1ccc(C(=O)[O-])cc1
- NADPH [NADPH(4−)]: CHEBI:57783; formula C21H26N7O17P3, charge -4; SMILES NC(=O)C1=CN([C@@H]2O[C@H](COP(=O)([O-])OP(=O)([O-])OC[C@H]3O[C@@H](n4cnc5c(N)ncnc54)[C@H](OP(=O)([O-])[O-])[C@@H]3O)[C@@H](O)[C@H]2O)C=CC1
- ATP [ATP(4−)]: CHEBI:30616; formula C10H12N5O13P3, charge -4; SMILES Nc1ncnc2c1ncn2[C@@H]1O[C@H](COP(=O)([O-])OP(=O)([O-])OP(=O)([O-])[O-])[C@@H](O)[C@H]1O
- H(+) [hydron]: CHEBI:15378; formula H, charge 1; SMILES [H+]
- 4-methoxybenzaldehyde [p-methoxybenzaldehyde]: CHEBI:28235; formula C8H8O2, charge 0; SMILES COc1ccc(C=O)cc1
- AMP [adenosine 5'-monophosphate(2−)]: CHEBI:456215; formula C10H12N5O7P, charge -2; SMILES Nc1ncnc2c1ncn2[C@@H]1O[C@H](COP(=O)([O-])[O-])[C@@H](O)[C@H]1O
- diphosphate [diphosphate(3−)]: CHEBI:33019; formula HO7P2, charge -3; SMILES O=P([O-])([O-])OP(=O)([O-])O
- NADP(+) [NADP(3−)]: CHEBI:58349; formula C21H25N7O17P3, charge -3; SMILES NC(=O)c1ccc[n+]([C@@H]2O[C@H](COP(=O)([O-])OP(=O)([O-])OC[C@H]3O[C@@H](n4cnc5c(N)ncnc54)[C@H](OP(=O)([O-])[O-])[C@@H]3O)[C@@H](O)[C@H]2O)c1
Reaction SMILES (left to right): COC1=CC=C(C(=O)[O-])C=C1.NC1=NC=NC2=C1N=CN2[C@@H]1O[C@H](COP(=O)([O-])OP(=O)([O-])OP(=O)([O-])[O-])[C@@H](O)[C@H]1O.NC(=O)C1=CN([C@@H]2O[C@H](COP(=O)([O-])OP(=O)([O-])OC[C@H]3O[C@@H](N4C=NC5=C4N=CN=C5N)[C@H](OP(=O)([O-])[O-])[C@@H]3O)[C@@H](O)[C@H]2O)C=CC1.[H+]>>[H]C(=O)C1=CC=C(OC)C=C1.NC1=NC=NC2=C1N=CN2[C@@H]1O[C@H](COP(=O)([O-])[O-])[C@@H](O)[C@H]1O.O=P([O-])([O-])OP(=O)([O-])O.NC(=O)C1=CC=C[N+]([C@@H]2O[C@H](COP(=O)([O-])OP(=O)([O-])OC[C@H]3O[C@@H](N4C=NC5=C4N=CN=C5N)[C@H](OP(=O)([O-])[O-])[C@@H]3O)[C@@H](O)[C@H]2O)=C1
Status: approved, chemically balanced.
Gene Ontology function: GO:0047683 aryl-aldehyde dehydrogenase (NADP+) activity
Specific form of: an aromatic aldehyde + AMP + diphosphate + NADP(+) = an aromatic carboxylate + NADPH + ATP + H(+) (RHEA:19229)

Enzymes curated in Swiss-Prot (1 proteins, 1 organisms):
- Neurospora crassa (strain ATCC 24698 / 74-OR23-1A / CBS 708.71 / DSM 1257 / FGSC 987): NCU05000, Carboxylic acid reductase (Q7RW48; physiological direction left-to-right; experimental; PMID:27917101)

Literature: PMID:27917101
